A compound

## Properties
- Formula: C18H19ClN4
- Exact mass: 326.1298
- Mol weight: 326.82

This compound is Clozapine.
KEGG compound C06924

## Comment
- Same as: D00283

## Cross-references
- CAS: 5786-21-0
- PubChem: 9141
- ChEBI: 3766
- PDB-CCD: VBU[PDBj]
- NIKKAJI: J8.061F
